Data on one enzyme class from the literature (BRENDA)
Reaction: taurine + pyruvate = L-alanine + 2-sulfoacetaldehyde

Natural substrates and products:
- cells grow on taurine as sole electron donor, sulfur and nitrogen source during photoautotrophic growth; Rhodopseudomonas palustris, Rhodopseudomonas palustris Tau1 [Novak 2004]
- cells grow on taurine as sole electron donor, sulfur and nitrogen source, and partial carbon source, in presence of CO2 during photoheterotrophic growth; Cereibacter sphaeroides, Cereibacter sphaeroides Tau3 [Novak 2004]
- taurine + pyruvate -> 2-sulfoacetaldehyde + L-alanine (involved in taurine catabolism); Ruegeria pomeroyi [Gorzynska 2006]
- taurine + pyruvate -> L-alanine + 2-sulfoacetaldehyde; Bilophila wadsworthia [Denger 2004]
- taurine + pyruvate -> L-alanine + 2-sulfoacetaldehyde (enzyme is involved in desulfonation in the cells, the pathway produces bisulfite and acetyl phosphate, in vivo independently of pyruvate); Cereibacter sphaeroides, Rhodopseudomonas palustris, Cereibacter sphaeroides Tau3, Rhodopseudomonas palustris Tau1 [Novak 2004]
- taurine + pyruvate -> L-alanine + 2-sulfoacetaldehyde (essential for growth on taurine); Castellaniella defragrans, Castellaniella defragrans NKNTAU [Cook 2002]
- taurine + pyruvate -> L-alanine + 2-sulfoacetaldehyde (initial step in anaerobic taurine degradation); Bilophila wadsworthia, Pseudomonas aeruginosa, Castellaniella defragrans, Castellaniella defragrans NKNTAU, Pseudomonas aeruginosa TAU5, Rhodobacter capsulatus [Laue 2000, Cook 2002, Masepohl 2001]
- taurine + pyruvate -> L-alanine + 2-sulfoacetaldehyde (one of several mechanisms for desulfonation); Pseudomonas aeruginosa, Bilophila wadsworthia, Castellaniella defragrans, Castellaniella defragrans NKNTAU, Pseudomonas aeruginosa TAU5 [Cook 2002]
- taurine + pyruvate -> sulfoacetaldehyde + L-alanine (inducible enzyme); Klebsiella oxytoca, Klebsiella oxytoca TauN1 [Styp von Rekowski 2005]
- taurine + pyruvate <=> L-alanine + 2-sulfoacetaldehyde (enzyme is involved in the desulfonation pathway dissimilating taurine); Rhodococcus jostii RHA1 [Denger 2004]
- taurine + pyruvate <=> L-alanine + 2-sulfoacetaldehyde (enzyme is involved in the desulfonation pathway dissimilating taurine, overview, homeostatic mechanism); Rhodococcus opacus, Rhodococcus opacus ISO-5 [Denger 2004]

Substrates and products:
- cysteate, glutamate and 2-aminoethanephosphonate are poor amino group donor substrates; Bilophila wadsworthia, Bilophila wadsworthia RZATAU [Laue 2000]
- no activity with 2-oxoglutarate and phenylpyruvate as amino group acceptor; Bilophila wadsworthia, Bilophila wadsworthia RZATAU [Laue 2000]
- the enzyme displays broad donor and acceptor ranges for unnatural substrates, with relatively good activity toward ketoses. Enzyme shows a unique mechanism of sulfonate/alpha-carboxylate recognition contributed by Arg163 and Gln160; Geobacillus thermodenitrificans subsp. thermodenitrificans, Geobacillus thermodenitrificans subsp. thermodenitrificans DSM 465 [Chen 2016]
- (S)-1-methylbenzylamine + pyruvate -> acetophenone + L-alanine (no substrate: (R)-enantiomer); Geobacillus thermodenitrificans subsp. thermodenitrificans, Geobacillus thermodenitrificans subsp. thermodenitrificans DSM 465 [Chen 2016]
- 1,4-diaminobutane + pyruvate -> ? + L-alanine (3.1% of activity with taurine); Rhodopseudomonas palustris, Rhodopseudomonas palustris Tau1 [Novak 2004]
- 1,4-diaminobutane + pyruvate -> ? + L-alanine (low activity); Cereibacter sphaeroides, Cereibacter sphaeroides Tau3 [Novak 2004]
- 1,6-diaminohexane + pyruvate -> ? + L-alanine (2.6% of activity with taurine); Rhodopseudomonas palustris, Rhodopseudomonas palustris Tau1 [Novak 2004]
- 1,6-diaminohexane + pyruvate -> ? + L-alanine (low activity); Cereibacter sphaeroides [Novak 2004]
- 1,7-diaminoheptane + pyruvate -> ? + L-alanine (2.1% of activity with taurine); Rhodopseudomonas palustris [Novak 2004]
- 1,7-diaminoheptane + pyruvate -> ? + L-alanine (low activity); Cereibacter sphaeroides [Novak 2004]
- 1-amylamine + pyruvate -> pentanaldehyde + L-alanine (8.1% of activity with taurine); Rhodopseudomonas palustris [Novak 2004]
- 1-amylamine + pyruvate -> pentanaldehyde + L-alanine (low activity); Cereibacter sphaeroides [Novak 2004]
- 1-butylamine + pyruvate -> 4-aminobutyraldehyde + L-alanine (12% of activity with taurine); Rhodopseudomonas palustris [Novak 2004]
- 1-butylamine + pyruvate -> 4-aminobutyraldehyde + L-alanine (low activity); Cereibacter sphaeroides [Novak 2004]
- 3-aminopropanesulfonate + pyruvate -> ? (low activity); Bilophila wadsworthia [Laue 2000]
- 3-aminopropanesulfonate + pyruvate -> ? (purified enzyme); Bilophila wadsworthia [Laue 2000]
- beta-alanine + pyruvate -> 3-oxopropanoate + L-alanine; Cereibacter sphaeroides [Novak 2004]
- beta-alanine + pyruvate -> 3-oxopropanoate + L-alanine (best substrate); Cereibacter sphaeroides, Rhodopseudomonas palustris [Novak 2004]
- beta-alanine + pyruvate -> ?; Bilophila wadsworthia [Cook 2002]
- beta-alanine + pyruvate -> ? (purified enzyme); Bilophila wadsworthia [Laue 2000]
- cysteine + pyruvate -> ? (low activity); Bilophila wadsworthia [Laue 2000]
- cysteine + pyruvate -> ? (purified enzyme); Bilophila wadsworthia [Laue 2000]
- hypotaurine + pyruvate -> 2-aminoethanesulfinic acid + L-alanine (product: product 2-aminoethanesulfinic acid desulfinates spontaneously to acetaldehyde and sulfite); Paracoccus denitrificans, Paracoccus denitrificans Pd 1222 [Felux 2013]
- hypotaurine + pyruvate -> ?; Bilophila wadsworthia [Cook 2002]
- hypotaurine + pyruvate -> ? (i.e. 2-aminoethanesulfinate); Bilophila wadsworthia, Bilophila wadsworthia RZATAU [Laue 2000]
- hypotaurine + pyruvate -> ? (purified enzyme); Bilophila wadsworthia, Bilophila wadsworthia RZATAU [Laue 2000]
- spermidine + pyruvate -> ? + L-alanine (4.7% of activity with taurine); Rhodopseudomonas palustris [Novak 2004]
- spermidine + pyruvate -> ? + L-alanine (low activity); Cereibacter sphaeroides [Novak 2004]
- spermine + pyruvate -> ? + L-alanine (4.2% of activity with taurine); Rhodopseudomonas palustris [Novak 2004]
- spermine + pyruvate -> ? + L-alanine (low activity); Cereibacter sphaeroides [Novak 2004]
- taurine + 2-oxobutanoate -> 2-sulfoacetaldehyde + 2-aminobutanoate (about 50% of the activity with taurine; product: product 2-sulfoacetaldehyde desulfinates spontaneously to acetaldehyde and sulfite); Paracoccus denitrificans, Paracoccus denitrificans Pd 1222 [Felux 2013]
- taurine + 2-oxobutyrate -> 2-sulfoacetaldehyde + 2-aminobutyrate; Bilophila wadsworthia [Laue 2000]
- taurine + 2-oxoglutarate -> 2-sulfoacetaldehyde + L-glutamate (56% of activity with pyruvate); Rhodopseudomonas palustris [Novak 2004]
- taurine + 2-oxoglutarate -> 2-sulfoacetaldehyde + L-glutamate (less active compared to pyruvate); Cereibacter sphaeroides [Novak 2004]
- taurine + butanal -> 2-sulfoacetaldehyde + butyl-1-amine; Geobacillus thermodenitrificans subsp. thermodenitrificans, Geobacillus thermodenitrificans subsp. thermodenitrificans DSM 465 [Chen 2016]
- taurine + ethanal -> 2-sulfoacetaldehyde + ethylamine; Geobacillus thermodenitrificans subsp. thermodenitrificans, Geobacillus thermodenitrificans subsp. thermodenitrificans DSM 465 [Chen 2016]
- taurine + glycolaldehyde -> 2-sulfoacetaldehyde + ?; Geobacillus thermodenitrificans subsp. thermodenitrificans [Chen 2016]
- taurine + glyoxylate -> 2-sulfoacetaldehyde + glycine; Geobacillus thermodenitrificans subsp. thermodenitrificans [Chen 2016]
- taurine + hexanal -> 2-sulfoacetaldehyde + hexyl-1-amine; Geobacillus thermodenitrificans subsp. thermodenitrificans [Chen 2016]
- taurine + methanal -> 2-sulfoacetaldehyde + methylamine; Geobacillus thermodenitrificans subsp. thermodenitrificans [Chen 2016]
- taurine + oxaloacetate -> ?; Bilophila wadsworthia [Laue 2000]
- taurine + pentanal -> 2-sulfoacetaldehyde + pentylamine; Geobacillus thermodenitrificans subsp. thermodenitrificans [Chen 2016]
- taurine + propanal -> 2-sulfoacetaldehyde + propyl-1-amine; Geobacillus thermodenitrificans subsp. thermodenitrificans [Chen 2016]
- taurine + pyruvate -> 2-sulfoacetaldehyde + L-alanine; Pseudomonas aeruginosa, Bilophila wadsworthia, Castellaniella defragrans, Castellaniella defragrans NKNTAU, Pseudomonas aeruginosa TAU5, Rhodobacter capsulatus, Geobacillus thermodenitrificans subsp. thermodenitrificans, Geobacillus thermodenitrificans subsp. thermodenitrificans DSM 465 [Cook 2002, Masepohl 2001, Chen 2016]
- taurine + pyruvate -> 2-sulfoacetaldehyde + L-alanine (best substrates); Bilophila wadsworthia [Cook 2002]
- taurine + pyruvate -> 2-sulfoacetaldehyde + L-alanine (i.e. 2-aminoethanesulfonate); Clostridium pasteurianum, Clostridium pasteurianum C1 [Chien 1997]
- taurine + pyruvate -> 2-sulfoacetaldehyde + L-alanine (specific for taurine); Clostridium pasteurianum, Clostridium pasteurianum C1 [Chien 1997]
- taurine + pyruvate -> L-alanine + 2-sulfoacetaldehyde; Cereibacter sphaeroides, Cereibacter sphaeroides Tau3 [Novak 2004]
- taurine + pyruvate -> L-alanine + 2-sulfoacetaldehyde (best substrate); Cereibacter sphaeroides, Rhodopseudomonas palustris, Cereibacter sphaeroides Tau3, Rhodopseudomonas palustris Tau1 [Novak 2004]
- taurine + pyruvate -> sulfoacetaldehyde + L-alanine; Pseudomonas aeruginosa, Pseudomonas aeruginosa TAU-5, Klebsiella oxytoca, Klebsiella oxytoca TauN1 [Shimamoto 1979, Styp von Rekowski 2005]
- taurine + pyruvate <=> 2-sulfoacetaldehyde + L-alanine (i.e. 2-aminoethanesulfonate); Bilophila wadsworthia, Bilophila wadsworthia RZATAU [Laue 2000]
- taurine + pyruvate <=> L-alanine + 2-sulfoacetaldehyde (i.e. 2-aminoethanesulfonate); Rhodococcus opacus, Rhodococcus jostii RHA1, Rhodococcus opacus ISO-5 [Denger 2004]

Cofactors:
- pyridoxal 5'-phosphate is not necessary for activity; Cereibacter sphaeroides, Rhodopseudomonas palustris [Novak 2004]
- pyridoxal 5'-phosphate; Pseudomonas aeruginosa, Bilophila wadsworthia, Castellaniella defragrans, Rhodococcus opacus, Rhodococcus jostii RHA1 [Cook 2002, Denger 2004]
- pyridoxal 5'-phosphate (activating); Bilophila wadsworthia [Laue 2000]
- pyridoxal 5'-phosphate (pyridoxyl 5'-phosphate is not essentially required); Bilophila wadsworthia, Clostridium pasteurianum [Laue 2000, Chien 1997]

Activators (+):
- enzyme is induced under nitrogen- and carbon-limited conditions; Rhodococcus opacus, Rhodococcus jostii RHA1 [Denger 2004]
- enzyme is inducible by taurine, and beta-alanine + sulfate; Cereibacter sphaeroides, Rhodopseudomonas palustris [Novak 2004]
- incubation th at 50°C for 8 h or at 60°C for 30 min increases activity by up to 2.5fold; Geobacillus thermodenitrificans subsp. thermodenitrificans [Chen 2016]

Inhibitors (-):
- L-alanine (feed-back inhibition, no growth of the organism in presence of L-alanine); Rhodobacter capsulatus [Masepohl 2001]

KM:
- 0.82 mM for pyruvate (pH 9.0, 35°C); Bilophila wadsworthia [Laue 2000]
- 5.3 mM for taurine (pH 9.0, 37°C); Geobacillus thermodenitrificans subsp. thermodenitrificans [Chen 2016]
- 7.1 mM for taurine (pH 9.0, 35°C); Bilophila wadsworthia [Laue 2000]
- 8.1 mM for Hypotaurine (pH 9.0, 35°C); Bilophila wadsworthia [Laue 2000]

Specific activity:
- activity depends strongly on growth substrate; Bilophila wadsworthia, Clostridium pasteurianum [Laue 2000, Chien 1997]
- 0.065 µmol/min/mg (mutant TR-3R, pH 8.0, 30°C); Pseudomonas aeruginosa [Shimamoto 1979]
- 0.07 µmol/min/mg (pH 8.0, 30°C); Pseudomonas aeruginosa [Shimamoto 1979]
- 0.26 µmol/min/mg (substrate (S)-1-methylbenzylamine, pH 9.0, 37°C); Geobacillus thermodenitrificans subsp. thermodenitrificans [Chen 2016]
- 0.52 µmol/min/mg (substrate methanal, pH 9.0, 37°C); Geobacillus thermodenitrificans subsp. thermodenitrificans [Chen 2016]
- 0.67 µmol/min/mg (substrate propanal, pH 9.0, 37°C); Geobacillus thermodenitrificans subsp. thermodenitrificans [Chen 2016]
- 0.68 µmol/min/mg (substrate butanal, pH 9.0, 37°C); Geobacillus thermodenitrificans subsp. thermodenitrificans [Chen 2016]
- 0.68 µmol/min/mg (substrate ethanal, pH 9.0, 37°C); Geobacillus thermodenitrificans subsp. thermodenitrificans [Chen 2016]
- 0.71 µmol/min/mg (substrate glyoxylate, pH 9.0, 37°C); Geobacillus thermodenitrificans subsp. thermodenitrificans [Chen 2016]
- 0.75 µmol/min/mg (substrate glycolaldehyde, pH 9.0, 37°C); Geobacillus thermodenitrificans subsp. thermodenitrificans [Chen 2016]
- 0.78 µmol/min/mg (substrate hexanal, pH 9.0, 37°C); Geobacillus thermodenitrificans subsp. thermodenitrificans [Chen 2016]
- 0.8 µmol/min/mg (substrate pentanal, pH 9.0, 37°C); Geobacillus thermodenitrificans subsp. thermodenitrificans [Chen 2016]
- 1.02 µmol/min/mg (taurine/formate-grown cells); Bilophila wadsworthia [Laue 2000]
- 10.2 µmol/min/mg (substrate taurine, pH 9.0, 37°C); Geobacillus thermodenitrificans subsp. thermodenitrificans [Chen 2016]
- 2.22 µmol/min/mg (pyruvate-grown cells); Bilophila wadsworthia [Laue 2000]
- 35.3 µmol/min/mg (purified enzyme); Bilophila wadsworthia [Laue 2000]

Function:
- physiological function (degradation pathway for hypotaurine in strain PD1222 can be depicted as follows: The aminotransferase converts hypotaurine to sulfinoacetaldehyde, which desulfinates spontaneously to acetaldehyde and sulfite. An inducible aldehyde dehydrogenase oxidizes acetaldehyde to yield acetate, which is metabolized, and sulfite, which is excreted); Paracoccus denitrificans [Felux 2013]

Localisation:
- cytosol; Pseudomonas aeruginosa, Bilophila wadsworthia, Castellaniella defragrans [Cook 2002]
- soluble; Rhodococcus opacus, Rhodococcus jostii RHA1 [Denger 2004]

Source tissue:
- cells grow on taurine as sole carbon, sulfur, and nitrogen source, enzyme is induced under nitrogen- and carbon-limited conditions; Rhodococcus jostii RHA1 [Denger 2004]
- cells grow on taurine as sole carbon, sulfur, and nitrogen source, enzyme is induced under nitrogen- and carbon-limited conditions, activity overview; Rhodococcus opacus [Denger 2004]
- cells grow on taurine as sole electron donor, sulfur and nitrogen source during photoautotrophic growth; Rhodopseudomonas palustris [Novak 2004]
- cells grow on taurine as sole electron donor, sulfur and nitrogen source, and partial carbon source, in presence of CO2 during photoheterotrophic growth; Cereibacter sphaeroides [Novak 2004]
- culture condition:taurine-grown cell (effectively absent in acetate grown cells, also absent in cysteate-grown cells); Ruegeria pomeroyi [Gorzynska 2006]

Subunits:
- formation of large aggregates depends on storage conditions, freezing at -20°C, or rapid freezing in liquid nitrogen with storage at -20°C increases the 350 kDa form, addition of glycerol decreases the aggregation, a dimer of 95 kDa is preferably formed during storage at 4°C; Bilophila wadsworthia [Laue 2000]
- tetramers are most common, but other aggregates are also present; Pseudomonas aeruginosa, Castellaniella defragrans [Cook 2002]
- x * 45000, SDS-PAGE; Geobacillus thermodenitrificans subsp. thermodenitrificans [Chen 2016]
- x * 50000, SDS-PAGE; Rhodococcus opacus, Paracoccus denitrificans [Denger 2004, Felux 2013]
- x * 51000; Pseudomonas aeruginosa, Castellaniella defragrans [Cook 2002]
- tetramer; Bilophila wadsworthia [Cook 2002]
- tetramer (4 * 51000); Bilophila wadsworthia [Cook 2002]
- tetramer (4 * 51000, SDS-PAGE); Bilophila wadsworthia [Laue 2000]

Molecular weight:
- 197000 Da (gel filtration); Bilophila wadsworthia [Laue 2000]
- 45000 Da (x * 45000, SDS-PAGE); Geobacillus thermodenitrificans subsp. thermodenitrificans [Chen 2016]
- 50000 Da (x * 50000, SDS-PAGE); Rhodococcus opacus, Paracoccus denitrificans [Denger 2004, Felux 2013]
- 51000 Da (4 * 51000); Bilophila wadsworthia [Cook 2002]
- 51000 Da (4 * 51000, SDS-PAGE); Bilophila wadsworthia [Laue 2000]
- 51000 Da (x * 51000); Pseudomonas aeruginosa, Castellaniella defragrans [Cook 2002]

pH optimum:
- 8.5 (assay at); Cereibacter sphaeroides, Rhodopseudomonas palustris [Novak 2004]
- 8.5-9.5; Clostridium pasteurianum [Chien 1997]
- 9; Bilophila wadsworthia, Geobacillus thermodenitrificans subsp. thermodenitrificans [Laue 2000, Chen 2016]
- 9 (assay at); Rhodococcus opacus, Rhodococcus jostii RHA1 [Denger 2004]

pH range:
- 7.5-9.5 (broad optimal range, no activity at pH 10.5); Clostridium pasteurianum [Chien 1997]
- 8-10 (more than 20% of maximum activity); Geobacillus thermodenitrificans subsp. thermodenitrificans [Chen 2016]

Temperature optimum:
- 35 °C; Bilophila wadsworthia [Laue 2000]
- 37 °C; Clostridium pasteurianum [Chien 1997]
- 37 °C (assay at); Rhodococcus opacus, Rhodococcus jostii RHA1, Cereibacter sphaeroides, Rhodopseudomonas palustris [Denger 2004, Novak 2004]
- 65 °C; Geobacillus thermodenitrificans subsp. thermodenitrificans [Chen 2016]

Temperature range:
- 20-40 °C (broad optimum); Bilophila wadsworthia [Laue 2000]
- 25-37 °C (no activity at 44°C); Clostridium pasteurianum [Chien 1997]
- 37 °C (17% of maximum activity); Geobacillus thermodenitrificans subsp. thermodenitrificans [Chen 2016]
- 70 °C (less than 30% of maximum activity); Geobacillus thermodenitrificans subsp. thermodenitrificans [Chen 2016]

pH stability:
- enzyme is unstable in buffers with neutral or alkaline pH value, except for HEPES at pH 7.0; Bilophila wadsworthia [Laue 2000]

Thermal stability:
- 50 °C (8 h, 2.5fold increase in activity); Geobacillus thermodenitrificans subsp. thermodenitrificans [Chen 2016]
- 60 °C (30 min, 2.5fold increase in activity); Geobacillus thermodenitrificans subsp. thermodenitrificans [Chen 2016]
- 70 °C (15 min, almost complete loss of activity); Geobacillus thermodenitrificans subsp. thermodenitrificans [Chen 2016]

Stability:
- glycerol stabilizes; Bilophila wadsworthia [Laue 2000]
- pyridoxal 5'-phosphate may stabilize the enzyme; Cereibacter sphaeroides, Rhodopseudomonas palustris [Novak 2004]

Storage:
- 4°C or 22°C, sulfonate buffers MES or MOPS, pH range 6.0-7.0, 22 h, stable; Bilophila wadsworthia [Laue 2000]

Organic solvents:
- DMSO (increase in DMSO concentration up to 10% enhances activity by up to 135%); Geobacillus thermodenitrificans subsp. thermodenitrificans [Chen 2016]
- Methanol (5%, fast loss of activity); Geobacillus thermodenitrificans subsp. thermodenitrificans [Chen 2016]

Crystal structure:
- molecular modeling of activte site. The active site shows a special large pocket and substrate tunnel; Geobacillus thermodenitrificans subsp. thermodenitrificans [Chen 2016]

Cloning:
- DNA sequence determination and analysis; Bilophila wadsworthia [Laue 2000]
- expression in Escherichia coli; Geobacillus thermodenitrificans subsp. thermodenitrificans [Chen 2016]
- gene cluster tauR-ald-tpa, genetic organization; Rhodococcus jostii RHA1 [Denger 2004]
- gene cluster tauR-ald-tpa, genetic organization, DNA and amino acid sequence determination and analysis; Rhodococcus opacus [Denger 2004]
- orf459, essential for activity, no enzyme activity in deletion mutants; Rhodobacter capsulatus [Masepohl 2001]

Purification:
- buffer MOPS, pH 6.5, apparent homogeneity; Bilophila wadsworthia [Laue 2000]
- partially; Pseudomonas aeruginosa [Cook 2002]
- partially by ultracentrifugation and anion exchange chromatography; Rhodococcus opacus, Rhodococcus jostii RHA1 [Denger 2004]

Application:
- medicine (identification of Bilophila wadsworthia by specific PCR which targets the taurine:pyruvate aminotransferase gene); Bilophila wadsworthia [Laue 2006]

Enzyme: EC 2.6.1.77: taurine-pyruvate aminotransferase.
Class: Transferases > Transferring nitrogenous groups > Transaminases
Synonyms: aminotransferase, taurine-pyruvate, HPA, hypotaurine-inducible hypotaurine:pyruvate aminotransferase, Pden_4273, taurine transaminase, taurine:pyruvate aminotransferase, tPA
BRENDA pathways: alanine metabolism
KEGG pathways: Propanoate metabolism; Taurine and hypotaurine metabolism; beta-Alanine metabolism
MetaCyc pathways: beta-alanine biosynthesis II; beta-alanine degradation II; hypotaurine degradation; taurine degradation I
Protein:
- no activity in Clostridium sp., no activity in Clostridium sp. MS-1, no activity in Klebsiella oxytoca, no activity in Klebsiella oxytoca M5a1, no activity in Klebsiella sp., Pseudomonas aeruginosa, Pseudomonas aeruginosa TAU-5, Klebsiella oxytoca, Klebsiella oxytoca TauN1, Bilophila wadsworthia [Chien 1997, Shimamoto 1979, Styp von Rekowski 2005, Laue 2006]
- NKNTAU; Castellaniella defragrans NKNTAU [Cook 2002]
- NKNTAU; inducible by taurine; Castellaniella defragrans [Cook 2002]
- TAU5; Pseudomonas aeruginosa TAU5 [Cook 2002]
- inducible by taurine; TAU5; Pseudomonas aeruginosa [Cook 2002]
- inducible enzyme; Rhodococcus jostii RHA1, Cereibacter sphaeroides, Cereibacter sphaeroides Tau3, Rhodopseudomonas palustris, Rhodopseudomonas palustris Tau1 [Denger 2004, Novak 2004]
- orf459, expression inducible by taurine; Rhodobacter capsulatus [Masepohl 2001]
- strain ATCC 6013; no activity in Clostridium pasteurianum [Chien 1997]
- strain C1, only in induced, taurine-grown bacteria; Clostridium pasteurianum, Clostridium pasteurianum C1 [Chien 1997]
- A0A0S2VC96; Geobacillus thermodenitrificans subsp. thermodenitrificans, Geobacillus thermodenitrificans subsp. thermodenitrificans DSM 465 [Chen 2016]
- hpa/tpa (A1B9Z3); Paracoccus denitrificans, Paracoccus denitrificans Pd 1222 [Felux 2013]
- O4328_08055 (Q6JE91) (of the tauR-ald-tpa gene cluster; inducible enzyme); Rhodococcus opacus, Rhodococcus opacus ISO-5 [Denger 2004]
- tpa (Q5LVM7) (DSS-3); Ruegeria pomeroyi [Gorzynska 2006]
- tpa (Q9APM5); Bilophila wadsworthia [Denger 2004]
- tpa (Q9APM5) (RZATAU); Bilophila wadsworthia, Bilophila wadsworthia RZATAU [Laue 2000]
- tpa (Q9APM5) (inducible by taurine); Bilophila wadsworthia [Cook 2002]
Names used:
- HPA; Paracoccus denitrificans [Felux 2013]
- hypotaurine-inducible hypotaurine:pyruvate aminotransferase; Paracoccus denitrificans [Felux 2013]
- Pden_4273; Paracoccus denitrificans [Felux 2013]
- taurine transaminase; Pseudomonas aeruginosa [Shimamoto 1979]
- taurine:pyruvate aminotransferase; Bilophila wadsworthia, Ruegeria pomeroyi [Laue 2006, Gorzynska 2006]
- tPA; Bilophila wadsworthia, Rhodobacter capsulatus, Rhodococcus opacus, Rhodococcus jostii RHA1, Cereibacter sphaeroides, Rhodopseudomonas palustris, Ruegeria pomeroyi [Laue 2000, Masepohl 2001, Denger 2004, Novak 2004, Gorzynska 2006]

References:
[Laue 2000] Laue, H.; Cook, A.M. Biochemical and molecular characterization of taurine:pyruvate transaminase from the anaerobe Bilophila wadsworthia (2000), Eur. J. Biochem., 267, 6841-6848.
[Cook 2002] Cook, A.M.; Denger, K. Dissimilation of the C2 sulfonates (2002), Arch. Microbiol., 179, 1-6.
[Masepohl 2001] Masepohl, B.; Fuhrer, F.; Klipp, W. Genetic analysis of a Rhodobacter capsulatus gene region involved in utilization of taurine as a sulfur source (2001), FEMS Microbiol. Lett., 205, 105-111.
[Chien 1997] Chien, C.C.; Leadbetter, E.R.; Godchaux, W.III. Taurine-sulfur assimilation and taurine-pyruvate aminotransferase activity in anaerobic bacteria (1997), Appl. Environ. Microbiol., 63, 3021-3024.
[Denger 2004] Denger, K.; Ruff, J.; Schleheck, D.; Cook, A.M. Rhodococcus opacus expresses the xsc gene to utilize taurine as a carbon source or as a nitrogen source but not as a sulfur source (2004), Microbiology, 150, 1859-1867.
[Novak 2004] Novak, R.T.; Gritzer, R.F.; Leadbetter, E.R.; Godchaux, W. Phototrophic utilization of taurine by the purple nonsulfur bacteria Rhodopseudomonas palustris and Rhodobacter sphaeroides (2004), Microbiology, 150, 1881-1891.
[Shimamoto 1979] Shimamoto, G.; Berk, R.S. Catabolism of taurine in Pseudomonas aeruginosa (1979), Biochim. Biophys. Acta, 569, 287-292.
[Styp von Rekowski 2005] Styp von Rekowski, K.; Denger, K.; Cook, A.M. Isethionate as a product from taurine during nitrogen-limited growth of Klebsiella oxytoca TauN1 (2005), Arch. Microbiol., 183, 325-330.
[Laue 2006] Laue, H.; Smits, T.H.; Schumacher, U.K.; Claros, M.C.; Hartemink, R.; Cook, A.M. Identification of Bilophila wadsworthia by specific PCR which targets the taurine:pyruvate aminotransferase gene (2006), FEMS Microbiol. Lett., 261, 74-79.
[Gorzynska 2006] Gorzynska, A.K.; Denger, K.; Cook, A.M.; Smits, T.H. Inducible transcription of genes involved in taurine uptake and dissimilation by Silicibacter pomeroyi DSS-3T (2006), Arch. Microbiol., 185, 402-406.
[Chen 2016] Chen, Y.; Yi, D.; Jiang, S.; Wei, D. Identification of novel thermostable taurine-pyruvate transaminase from Geobacillus thermodenitrificans for chiral amine synthesis (2016), Appl. Microbiol. Biotechnol., 100, 3101-3111.
[Felux 2013] Felux, A.K.; Denger, K.; Weiss, M.; Cook, A.M.; Schleheck, D. Paracoccus denitrificans PD1222 utilizes hypotaurine via transamination followed by spontaneous desulfination to yield acetaldehyde and, finally, acetate for growth (2013), J. Bacteriol., 195, 2921-2930.